A compound

Properties
* Formula: C6H9N2O4R

Reactions
* Acyl-CoA + L-Glutamine <=> CoA + this compound (R00577, EC 2.3.1.68)
* this compound + H2O <=> L-Glutamine + Carboxylate (R12478, EC 3.5.1.133)

The compound described above: N-Acyl-L-glutamine
KEGG compound C02716

Comment
* Generic compound in reaction hierarchy

Cross-references
* PubChem: 5679
* ChEBI: 17008
